# 2,4'-Dichlorobiphenyl
KEGG compound C14246
Also called: PCB 8

[Properties]
* Formula: C12H8Cl2
* Exact mass: 222.0003
* Mol weight: 223.0979

[Cross-references]
* CAS: 34883-43-7
* PubChem: 7847056
* ChEBI: 34232
* NIKKAJI: J88.975J
